MNXR204198: reaction in the MetaNetX namespace

Reaction: H(+) [side 1] + ADP [side 1] + cyclosporin A metabolite M8 [side 2] + phosphate [side 1] = ATP [side 1] + cyclosporin A metabolite M8 [side 1] + H2O [side 1]
Mass and charge balanced. Transport between compartments.
Compounds:
- H(+) (MNXM1; mnx:PROTON), H, charge 1, SMILES [H+]
- ADP (MNXM40333; chebi:456216), C10H12N5O10P2, charge -3, SMILES NC1=NC=NC2=C1N=CN2[C@@H]1O[C@H](COP(=O)([O-])OP(=O)([O-])[O-])[C@@H](O)[C@H]1O
- cyclosporin A metabolite M8 (MNXM746084; chebi:140158), C62H111N11O14, charge 0, SMILES CC[C@@H]1NC(=O)[C@H]([C@H](O)[C@H](C)C/C=C/CO)N(C)C(=O)[C@H](C(C)C)N(C)C(=O)[C@H](CC(C)C)N(C)C(=O)[C@H](CC(C)(C)O)N(C)C(=O)[C@@H](C)NC(=O)[C@H](C)NC(=O)[C@H](CC(C)C)N(C)C(=O)[C@H](C(C)C)NC(=O)[C@H](CC(C)C)N(C)C(=O)CN(C)C1=O
- phosphate (MNXM9; chebi:43474), HO4P, charge -2, SMILES [H]OP(=O)([O-])[O-]
- ATP (MNXM3; chebi:30616), C10H12N5O13P3, charge -4, SMILES NC1=NC=NC2=C1N=CN2[C@@H]1O[C@H](COP(=O)([O-])OP(=O)([O-])OP(=O)([O-])[O-])[C@@H](O)[C@H]1O
- H2O (WATER; mnx:WATER), H2O, charge 0, SMILES [H]O[H]

The same reaction in each source database:
- VMH AM19CSteb: Water [cytosol] + ATP [cytosol] + AM19 (cyclosporine) [cytosol] => h [cytosol] + ADP [cytosol] + hydrogenphosphate [cytosol] + AM19 (cyclosporine) [extracellular]
